SB 258585
Mus musculus, Comparative Toxicogenomics Database, MeSH C418570

Interactions in context:
- SB 258585 inhibits the reaction [Dronabinol results in increased phosphorylation of MTOR protein] (PMID 32329240)
- SB 258585 inhibits the reaction [Dronabinol results in increased phosphorylation of RPS6KB1 protein] (PMID 32329240)

Effects on cell and tissue processes:
- SB 258585 inhibits the reaction [Dronabinol affects cognition] (PMID 32329240)
- SB 258585 inhibits the reaction [Dronabinol affects intracellular cAMP-activated cation channel activity], in Prefrontal Cortex, Pyramidal Cells, Neurons (PMID 32329240)
- SB 258585 inhibits the reaction [Dronabinol affects synaptic transmission, GABAergic], in Brain, Pyramidal Cells, GABAergic Neurons (PMID 32329240)
- SB 258585 inhibits the reaction [Dronabinol affects synaptic transmission, glutamatergic], in Brain, Pyramidal Cells, Neurons (PMID 32329240)
